Reaction: O2 + 3-Propylcatechol <-> 2-Hydroxy-6-oxo-nona-2,4-dienoate (SABIO-RK)

Escherichia coli: 3-carboxyethylcatechol 2,3-dioxygenase (EC 1.13.11.16).
  O2 + 3-Propylcatechol => 2-Hydroxy-6-oxo-nona-2,4-dienoate; rate law Michaelis-Menten; pH 8, 20 °C; concentration(3-Propylcatechol) 3.08e-05 to 0.00077 M, Km(3-Propylcatechol) 0.000154 M